serpinh1b (ZFIN:ZDB-GENE-990415-93)
Organism: Danio rerio
Type: Gene Ontology causal activity model

Annotated activities:
- serpinh1b acts causally upstream of or within fin regeneration [mutant phenotype: PMID 26103547]